ELC (myosin II essential light chain)
Signalling relations curated in SPIKE. Organism: Homo sapiens.
alkali essential light chains of non-muscle myosin II

- Family with members: MYL6, MYL6B